RGS20 (regulator of G-protein signaling 20)
Signalling relations curated in SPIKE. Organism: Homo sapiens.

Interacts with: SET (IP) [PMID 17353931]; BOLA1 (Y2H) [PMID 17145710, 17353931]; TXLNA (IP) [PMID 17353931]; GLRX3 (Y2H) [PMID 17145710, 17353931]; AHSA1 [PMID 17474147]; NSF (IP) [PMID 17353931]; SPTLC1 (Y2H) [PMID 17145710, 17353931]; STMN2 (IP) [PMID 16189514]; RUVBL2 (Y2H) [PMID 17145710, 17353931]; MTTP [PMID 17474147]; MLF2 (Y2H) [PMID 17145710, 17353931]; ABL1 [PMID 17474147]; TRMT112 (IP) [PMID 17353931]; FAF2 (Y2H) [PMID 17145710, 17353931]; SLC39A7 (Y2H) [PMID 17145710, 17353931]; GNAZ (IP) [PMID 16189514]; PMVK (Y2H) [PMID 17145710, 17353931]; CRK [PMID 17474147]